MNXR188427: Mannosyl-oligosaccharide 1,2-alpha-mannosidase (asnglcnacglcnacman(man(man)man)man)

Reaction: 4 D-mannose + Asn(-b1)GlcNAc(4-b1)GlcNAc(4-b1)Man[(6-a1)Man[(6-a1)Man](3-a1)Man](3-a1)Man = Asn(-b1)GlcNAc(4-b1)GlcNAc(4-b1)Man[(6-a1)Man[(6-a1)Man(2-a1)Man](3-a1)Man(2-a1)Man](3-a1)Man(2-a1)Man(2-a1)Man + 4 H2O
Not balanced or not checked.
Compounds:
- D-mannose (MNXM1364107; chebi:4208), C6H12O6, charge 0, SMILES OC[C@H]1OC(O)[C@@H](O)[C@@H](O)[C@@H]1O
- Asn(-b1)GlcNAc(4-b1)GlcNAc(4-b1)Man[(6-a1)Man[(6-a1)Man](3-a1)Man](3-a1)Man (MNXM148088; biggM:asnglcnacglcnacman_man_man_man_man)
- Asn(-b1)GlcNAc(4-b1)GlcNAc(4-b1)Man[(6-a1)Man[(6-a1)Man(2-a1)Man](3-a1)Man(2-a1)Man](3-a1)Man(2-a1)Man(2-a1)Man (MNXM147045; biggM:asnglcnacglcnacman_man_manman_manman_manmanman)
- H2O (WATER; mnx:WATER), H2O, charge 0, SMILES [H]O[H]

The same reaction in each source database:
- BiGG MM1 (Mannosyl-oligosaccharide 1,2-alpha-mannosidase (asnglcnacglcnacman(man(man)man)man)): 4 D-Mannose + Asn(-b1)GlcNAc(4-b1)GlcNAc(4-b1)Man[(6-a1)Man[(6-a1)Man](3-a1)Man](3-a1)Man = 4 H2O H2O + Asn(-b1)GlcNAc(4-b1)GlcNAc(4-b1)Man[(6-a1)Man[(6-a1)Man(2-a1)Man](3-a1)Man(2-a1)Man](3-a1)Man(2-a1)Man(2-a1)Man
- ModelSEED rxn35307 (mannosyl-oligosaccharide 1,2-alpha-mannosidase (asnglcnacglcnacman(man(man)man)man); R_MM1): 4 H2O + Asn(-b1)GlcNAc(4-b1)GlcNAc(4-b1)Man[(6-a1)Man[(6-a1)Man(2-a1)Man](3-a1)Man(2-a1)Man](3-a1)Man(2-a1)Man(2-a1)Man = 4 D-Mannose + Asn(-b1)GlcNAc(4-b1)GlcNAc(4-b1)Man[(6-a1)Man[(6-a1)Man](3-a1)Man](3-a1)Man
